Functional roles, each with the reactions it catalyses.

Segregation and condensation protein B
  rxn13783: (nothing) <=> DNA replication

These steps belong to the SEED subsystem CBSS-203122.12.peg.188.
Class: Phages, Prophages, Transposable elements